Organism: Homo sapiens
Source: CORUM
Cell line: in vitro
Purification: electron microscopy
Reference: PMID 30209400

Subunits (6):
- CALCA (calcitonin related polypeptide alpha): Calcitonin gene-related peptide 1
- CALCRL (calcitonin receptor like receptor): Calcitonin gene-related peptide type 1 receptor
- GNAS (GNAS complex locus): Guanine nucleotide-binding protein G(s) subunit alpha isoforms short
- GNB1 (G protein subunit beta 1): Guanine nucleotide-binding protein G(I)/G(S)/G(T) subunit beta-1
- GNG2 (G protein subunit gamma 2): Guanine nucleotide-binding protein G(I)/G(S)/G(O) subunit gamma-2
- RAMP1 (receptor activity modifying protein 1): Receptor activity-modifying protein 1

Complex: CALCA-CALCRL-Gs-RAMP1 complex
Calcitonin gene-related peptide (CGRP) is a widely expressed neuropeptide that has a major role in sensory neurotransmission. The CGRP receptor is a heterodimer of the calcitonin receptor-like receptor (CLR) class B G-protein-coupled receptor and a type 1 transmembrane domain protein, receptor activity-modifying protein 1 (RAMP1) (PMID: 30209400).
Synonyms: CALCA-CALCRL-GNAS-GNB1-GNG2-RAMP1 complex; CALCA-CALCRL-Gs heterotrimer-RAMP1 complex
Functions: G protein-coupled receptor signaling pathway; neuropeptide signaling pathway
